Type: protein
Organism: Homo sapiens

Targets:
[this protein] up-regulates the activity of GATA1 by phosphorylation at Ser187, Ser161. PMID 25726523
[this protein] up-regulates the activity of LIMK1 by phosphorylation at Thr508. PMID 25714010
[this protein] up-regulates the activity of MDM2 by phosphorylation at Thr158, Ser186. PMID 23132866
[this protein] up-regulates the activity of PACSIN1 by phosphorylation at Ser346. PMID 22371566
[this protein] up-regulates the activity of RAF1 by phosphorylation at Ser338. PMID 18465753
[this protein] up-regulates the quantity of SLC25A5 by phosphorylation at Thr107. PMID 32194820
[this protein] up-regulates the quantity of SOX2 by phosphorylation. PMID 32721391
[this protein] up-regulates the activity of SYNJ1 by phosphorylation. PMID 22371566
[this protein] down-regulates the activity of AIFM1 by phosphorylation at Thr281. PMID 33867848
[this protein] destabilizes AR by phosphorylation at Ser579. PMID 23132866
[this protein] down-regulates the quantity of CTNNB1 by phosphorylation. PMID 24352566
[this protein] down-regulates the activity of RHOC by phosphorylation. PMID 28486133

Regulator: PAK6
Identifier: Q9NQU5
Protein name: Serine/threonine-protein kinase PAK 6